RHEA:35859: 1-octadecanoyl-sn-glycero-3-phospho-(1'-sn-glycerol) + hexadecanoyl-CoA = 1-octadecanoyl-2-hexadecanoyl-sn-glycero-3-phospho-(1'-sn-glycerol) + CoA

Participants:
- 1-octadecanoyl-sn-glycero-3-phospho-(1'-sn-glycerol) [1-octadecanoyl-sn-glycero-3-phospho-(1'-sn-glycerol)(1−)]: CHEBI:72827; formula C24H48O9P, charge -1; SMILES CCCCCCCCCCCCCCCCCC(=O)OC[C@@H](O)COP(=O)([O-])OC[C@@H](O)CO
- hexadecanoyl-CoA [palmitoyl-CoA(4−)]: CHEBI:57379; formula C37H62N7O17P3S, charge -4; SMILES CCCCCCCCCCCCCCCC(=O)SCCNC(=O)CCNC(=O)[C@H](O)C(C)(C)COP(=O)([O-])OP(=O)([O-])OC[C@H]1O[C@@H](n2cnc3c(N)ncnc32)[C@H](O)[C@@H]1OP(=O)([O-])[O-]
- 1-octadecanoyl-2-hexadecanoyl-sn-glycero-3-phospho-(1'-sn-glycerol) [2-hexadecanoyl-1-octadecanoyl-sn-glycero-3-phospho-(1'-sn-glycerol)(1−)]: CHEBI:72831; formula C40H78O10P, charge -1; SMILES CCCCCCCCCCCCCCCCCC(=O)OC[C@H](COP(=O)([O-])OC[C@@H](O)CO)OC(=O)CCCCCCCCCCCCCCC
- CoA [coenzyme A(4−)]: CHEBI:57287; formula C21H32N7O16P3S, charge -4; SMILES CC(C)(COP(=O)([O-])OP(=O)([O-])OC[C@H]1O[C@@H](n2cnc3c(N)ncnc32)[C@H](O)[C@@H]1OP(=O)([O-])[O-])[C@@H](O)C(=O)NCCC(=O)NCCS
Reaction SMILES (left to right): CCCCCCCCCCCCCCCCCC(=O)OC[C@@H](O)COP(=O)([O-])OC[C@@H](O)CO.CCCCCCCCCCCCCCCC(=O)SCCNC(=O)CCNC(=O)[C@H](O)C(C)(C)COP(=O)([O-])OP(=O)([O-])OC[C@H]1O[C@@H](N2C=NC3=C2N=CN=C3N)[C@H](O)[C@@H]1OP(=O)([O-])[O-]>>CCCCCCCCCCCCCCCCCC(=O)OC[C@H](COP(=O)([O-])OC[C@@H](O)CO)OC(=O)CCCCCCCCCCCCCCC.CC(C)(COP(=O)([O-])OP(=O)([O-])OC[C@H]1O[C@@H](N2C=NC3=C2N=CN=C3N)[C@H](O)[C@@H]1OP(=O)([O-])[O-])[C@@H](O)C(=O)NCCC(=O)NCCS
Status: approved, chemically balanced.
Specific form of: 1-acyl-sn-glycero-3-phospho-(1'-sn-glycerol) + an acyl-CoA = a 1,2-diacyl-sn-glycero-3-phospho-(1'-sn-glycerol) + CoA (RHEA:33203)

Enzymes curated in Swiss-Prot (2 proteins, 2 organisms):
- Homo sapiens (Human): LPGAT1, Acyl-CoA:lysophosphatidylglycerol acyltransferase 1 (Q92604; physiological direction left-to-right; experimental; PMID:15485873)
- Mus musculus (Mouse): Lpgat1, Acyl-CoA:lysophosphatidylglycerol acyltransferase 1 (Q91YX5; physiological direction left-to-right; by similarity)

Literature: PMID:15485873
